IMP biosynthesis via de novo pathway in Francisella tularensis subsp. holarctica (strain OSU18)

Class: Purine metabolism

Sub-pathway: N(2)-formyl-N(1)-(5-phospho-D-ribosyl)glycinamide from N(1)-(5-phospho-D-ribosyl)glycinamide (formate route)
Step 1 of 1: Formate-dependent phosphoribosylglycinamide formyltransferase, gene purT (FTH_0087), UniProt Q0BP50, EC 6.3.1.21
  N(1)-(5-phospho-beta-D-ribosyl)glycinamide + formate + ATP => N(2)-formyl-N(1)-(5-phospho-beta-D-ribosyl)glycinamide + ADP + phosphate + H(+) [RHEA:24829]
  Function: Involved in the de novo purine biosynthesis. Catalyzes the transfer of formate to 5-phospho-ribosyl-glycinamide (GAR), producing 5-phospho-ribosyl-N-formylglycinamide (FGAR). Formate is provided by PurU via hydrolysis of 10-formyl-tetrahydrofolate.
  Evidence for the pathway: by sequence model
